# Fenoldopam mesylate (USP)
KEGG drug D00613
Also called: Corlopam (TN)

Properties:
Formula: C16H16ClNO3. CH4SO3
Exact mass: 401.0700
Mol weight: 401.86

Efficacy:
Antihypertensive, Dopamine D1 receptor agonist

Targets:
DRD1

Pathways of the targets:
Calcium signaling pathway (hsa04020)
Neuroactive ligand-receptor interaction (hsa04080)
Dopaminergic synapse (hsa04728)

Interactions:
Drug interaction

Class:
Neuropsychiatric agent
DG01472  Dopamine agonist
DG01467  Dopamine D1-receptor agonist

Classification:
Anatomical Therapeutic Chemical (ATC) classification > C CARDIOVASCULAR SYSTEM > C01 CARDIAC THERAPY > C01C CARDIAC STIMULANTS EXCL. CARDIAC GLYCOSIDES > C01CA Adrenergic and dopaminergic agents > C01CA19 Fenoldopam
Drug groups > Neuropsychiatric agent > DG01472  Dopamine agonist > DG01467  Dopamine D1-receptor agonist > DG00226  Fenoldopam
Target-based classification of drugs > G Protein-coupled receptors > Rhodopsin family > Dopamine > DRD1

Comment:
Benzazepine derivative
ATC code: C01CA19
Chemical structure group: DG00226

Cross-references:
CAS: 67227-57-0
PubChem: 7847679
ChEBI: 5003
LigandBox: D00613
J-GLOBAL: J246.914F
